lipoate biosynthesis and incorporation IV (yeast)

Source: MetaCyc pathway diagram

Processes:
1. an octanoyl-[acp] + coenzyme A => octanoyl-CoA + acyl-carrier protein
2. [pyruvate dehydrogenase E2 lipoyl-carrier protein]-L-lysine + octanoyl-CoA => H+ + a [pyruvate dehydrogenase E2 protein] N6-octanoyl-L-lysine + coenzyme A
   catalysed by: YJL046W
3. 2 a reduced [2Fe-2S] ferredoxin + 2 a sulfurated [sulfur carrier] + 2 SAM + a [pyruvate dehydrogenase E2 protein] N6-octanoyl-L-lysine => 2 met + 2 an oxidized [2Fe-2S] ferredoxin + 2 an unsulfurated [sulfur carrier] + 2 5'-deoxyadenosine + a [pyruvate dehydrogenase E2 protein] N6-lipoyl-L-lysine
   catalysed by: YOR196C
4. [2-oxoglutarate dehydrogenase E2 lipoyl-carrier protein]-L-lysine + octanoyl-CoA => H+ + a [2-oxoglutarate-dehydrogenase E2 protein] N6-octanoyl-L-lysine + coenzyme A
   catalysed by: YJL046W
5. 2 a reduced [2Fe-2S] ferredoxin + 2 a sulfurated [sulfur carrier] + a [2-oxoglutarate-dehydrogenase E2 protein] N6-octanoyl-L-lysine + 2 SAM => 2 an oxidized [2Fe-2S] ferredoxin + 2 an unsulfurated [sulfur carrier] + a [2-oxoglutarate dehydrogenase E2 protein] N6-lipoyl-L-lysine + 2 5'-deoxyadenosine + 2 met
   catalysed by: YOR196C
6. an octanoyl-[acp] + lysine within gcv protein H => a [glycine-cleavage complex H protein] N6-octanoyl-L-lysine + H+ + acyl-carrier protein
   catalysed by: YLR239C; LipM
7. 2 a sulfurated [sulfur carrier] + a [glycine-cleavage complex H protein] N6-octanoyl-L-lysine + 2 a reduced [2Fe-2S] ferredoxin + 2 SAM => a [glycine-cleavage complex H protein] N6-lipoyl-L-lysine + 2 met + 2 5'-deoxyadenosine + 2 an unsulfurated [sulfur carrier] + 2 an oxidized [2Fe-2S] ferredoxin
   catalysed by: YOR196C

Identifier: PWY-7382
